Ubiquinone biosynthesis in Yersinia pestis bv. Antiqua (strain Antiqua)

Class: Cofactor biosynthesis

Member: 4-hydroxybenzoate octaprenyltransferase, gene ubiA (YPA_3973), UniProt Q1C0T8, EC 2.5.1.39
  all-trans-octaprenyl diphosphate + 4-hydroxybenzoate = 4-hydroxy-3-(all-trans-octaprenyl)benzoate + diphosphate [RHEA:27782]
  Cofactors: Mg(2+)
  Location: Cell inner membrane; Multi-pass membrane protein
  Function: Catalyzes the prenylation of para-hydroxybenzoate (PHB) with an all-trans polyprenyl group. Mediates the second step in the final reaction sequence of ubiquinone-8 (UQ-8) biosynthesis, which is the condensation of the polyisoprenoid side chain with PHB, generating the first membrane-bound Q intermediate 3-octaprenyl-4-hydroxybenzoate.
  Evidence for the pathway: by sequence model
Member: Chorismate pyruvate-lyase, gene ubiC (YPA_3974), UniProt Q1C0T7, EC 4.1.3.40
  chorismate = 4-hydroxybenzoate + pyruvate [RHEA:16505]
  Location: Cytoplasm
  Function: Removes the pyruvyl group from chorismate, with concomitant aromatization of the ring, to provide 4-hydroxybenzoate (4HB) for the ubiquinone pathway.
  Evidence for the pathway: by sequence model
Member: 3-octaprenyl-4-hydroxybenzoate carboxy-lyase, gene ubiD (YPA_3439), UniProt Q1C2C1, EC 4.1.1.98
  a 4-hydroxy-3-(all-trans-polyprenyl)benzoate + H(+) = a 2-(all-trans-polyprenyl)phenol + CO2 [RHEA:41680]
  Cofactors: prenylated FMN, Mn(2+)
  Location: Cell membrane; Peripheral membrane protein
  Function: Catalyzes the decarboxylation of 3-octaprenyl-4-hydroxy benzoate to 2-octaprenylphenol, an intermediate step in ubiquinone biosynthesis.
  Evidence for the pathway: by sequence model
Member: Ubiquinone/menaquinone biosynthesis C-methyltransferase UbiE, gene ubiE (YPA_0243), UniProt Q1CBG0, EC 2.1.1.163, 2.1.1.201
  a 2-demethylmenaquinol + S-adenosyl-L-methionine = a menaquinol + S-adenosyl-L-homocysteine + H(+) [RHEA:42640]
  a 2-methoxy-6-(all-trans-polyprenyl)benzene-1,4-diol + S-adenosyl-L-methionine = a 5-methoxy-2-methyl-3-(all-trans-polyprenyl)benzene-1,4-diol + S-adenosyl-L-homocysteine + H(+) [RHEA:28286]
  Evidence for the pathway: by sequence model
Member: Ubiquinone biosynthesis O-methyltransferase, gene ubiG (YPA_0929), UniProt Q1C9H5, EC 2.1.1.222, 2.1.1.64
  a 3-demethylubiquinol + S-adenosyl-L-methionine = a ubiquinol + S-adenosyl-L-homocysteine + H(+) [RHEA:44380]
  a 3-(all-trans-polyprenyl)benzene-1,2-diol + S-adenosyl-L-methionine = a 2-methoxy-6-(all-trans-polyprenyl)phenol + S-adenosyl-L-homocysteine + H(+) [RHEA:31411]
  Evidence for the pathway: by sequence model
Regulator: Probable protein kinase UbiB, gene ubiB (YPA_0245), UniProt Q1CBF8, EC 2.7.-.-
  Location: Cell inner membrane; Single-pass membrane protein
  Function: Is probably a protein kinase regulator of UbiI activity which is involved in aerobic coenzyme Q (ubiquinone) biosynthesis.
